benzoxazinoid glucosides biosynthesis (BRENDA pathway; reactions matched in BKMS-react)

1. (1S,2R)-1-C-(indol-3-yl)glycerol 3-phosphate = indole + D-glyceraldehyde 3-phosphate
   enzyme: indole-3-glycerol-phosphate lyase (EC 4.1.2.8) [Arabidopsis thaliana TRPA1, TSA1]; tryptophan synthase (EC 4.2.1.20) [Saccharomyces cerevisiae S288C TRP5; Escherichia coli K-12 trpA, trpB; Arabidopsis thaliana TSB2, TRPA1, TSA1, TSB1; Bacillus subtilis subsp. subtilis str. 168 trpA, trpB]
   note: a part of multi-step reaction (ec 4.2.1.20, see R02722, R02340+R00674); natural substrates
   ids: KEGG R02340; MetaCyc RXN0-2381; SABIO-RK 9527; BRENDA BR48765,BS368282,BS383209
2. DIBOA-glucoside + 2-Oxoglutarate + Oxygen <=> TRIBOA-glucoside + Succinate + CO2
   enzyme: 2,4-dihydroxy-1,4-benzoxazin-3-one-glucoside dioxygenase (EC 1.14.11.59)
   note: 2-oxoglutarate-dependent dioxygenase BX6; natural substrates
   ids: KEGG R08972; MetaCyc RXN-6685; BRENDA BR49985
3. S-adenosyl-L-methionine + (2R)-4,7-dihydroxy-3-oxo-3,4-dihydro-2H-1,4-benzoxazin-2-yl beta-D-glucopyranoside = S-adenosyl-L-homocysteine + (2R)-4-hydroxy-7-methoxy-3-oxo-3,4-dihydro-2H-1,4-benzoxazin-2-yl beta-D-glucopyranoside
   enzyme: 2,4,7-trihydroxy-1,4-benzoxazin-3-one-glucoside 7-O-methyltransferase (EC 2.1.1.241)
   note: O-methyltransferase BX7; natural substrates
   ids: KEGG R08973; MetaCyc RXN-6687; SABIO-RK 14102; BRENDA BR49986
4. UDP-alpha-D-glucose + 2,4-dihydroxy-2H-1,4-benzoxazin-3(4H)-one = UDP + (2R)-4-hydroxy-3-oxo-3,4-dihydro-2H-1,4-benzoxazin-2-yl beta-D-glucopyranoside
   enzyme: 2,4-dihydroxy-7-methoxy-2H-1,4-benzoxazin-3(4H)-one 2-D-glucosyltransferase (EC 2.4.1.202)
   note: UDP-glucosyltransferase, bx8, bx9; natural substrates
   ids: KEGG R07426; MetaCyc RXN-7021; SABIO-RK 14087; BRENDA BR50178,BS354619
5. indole + [reduced NADPH-hemoprotein reductase] + O2 = indolin-2-one + [oxidized NADPH-hemoprotein reductase] + H2O
   enzyme: indole-2-monooxygenase (EC 1.14.14.153)
   note: natural substrates, generic, protein
   ids: KEGG R07403; BRENDA BR49969
6. indolin-2-one + [reduced NADPH-hemoprotein reductase] + O2 = 3-hydroxyindolin-2-one + [oxidized NADPH-hemoprotein reductase] + H2O
   enzyme: indolin-2-one monooxygenase (EC 1.14.14.157)
   note: Cytochrome P450 monooxygenase (CYP71C2), bx3; natural substrates, generic, protein
   ids: KEGG R07421; BRENDA BR49970
7. 3-hydroxyindolin-2-one + [reduced NADPH-hemoprotein reductase] + O2 = 2-hydroxy-2H-1,4-benzoxazin-3(4H)-one + [oxidized NADPH-hemoprotein reductase] + H2O
   enzyme: 3-hydroxyindolin-2-one monooxygenase (EC 1.14.14.109)
   note: natural substrates, generic, protein
   ids: KEGG R07422; BRENDA BR49971
8. 2-hydroxy-2H-1,4-benzoxazin-3(4H)-one + [reduced NADPH-hemoprotein reductase] + O2 = 2,4-dihydroxy-2H-1,4-benzoxazin-3(4H)-one + [oxidized NADPH-hemoprotein reductase] + H2O
   enzyme: 2-hydroxy-1,4-benzoxazin-3-one monooxygenase (EC 1.14.14.110)
   note: natural substrates, generic, protein
   ids: KEGG R07423; BRENDA BS422405
Gene names in square brackets are Swiss-Prot proteins with that EC number.